Identification of Pathway Markers in Intracranial Aneurysm Using Genome-Wide Association Data from Two Different Populations
The Identification of Pathway Markers in Intracranial Aneurysm Using Genome-Wide Association Data from Two Different Populations. Burcu Bakir-Gungor, et al. PLoS One. 2013;8(3):e57022. PMC3590201, F3

The set of genes shown in blue includes genes that are found by EU GWAS; yellow includes genes that are found by JP GWAS; red includes genes that are found both by EU and JP GWAS.

Possible Homo sapiens genes, matched automatically to the figure's text: MCU, PPID, CAV2, BCR
Possible Mus musculus genes, matched automatically to the figure's text: Mcu, Ppid, gs, Gs, soc, Cav2, Bcr
